FBLL1: pathway-derived functional interactions
Reactome functional interaction network. Organism: Homo sapiens.

- FBLL1 is acted on by [expression control] REST.